Organism: Xanthobacter versatilis

Sub-pathway: L-tryptophan from chorismate
Step 2 of 5: Anthranilate phosphoribosyltransferase, gene trpD (Xaut_4376), UniProt A7INK3, EC 2.4.2.18
  N-(5-phospho-beta-D-ribosyl)anthranilate + diphosphate = 5-phospho-alpha-D-ribose 1-diphosphate + anthranilate [RHEA:11768]
  Cofactors: Mg(2+)
  Evidence for the pathway: by sequence model
Step 4 of 5: Indole-3-glycerol phosphate synthase, gene trpC (Xaut_4375), UniProt A7INK2, EC 4.1.1.48
  1-(2-carboxyphenylamino)-1-deoxy-D-ribulose 5-phosphate + H(+) = (1S,2R)-1-C-(indol-3-yl)glycerol 3-phosphate + CO2 + H2O [RHEA:23476]
  Evidence for the pathway: by sequence model

Pathway: L-tryptophan biosynthesis (amino-acid biosynthesis) in Xanthobacter versatilis.
